Canonical and Non-Canonical Roles of PFKFB3 in Brain Tumors
Canonical and Non-Canonical Roles of PFKFB3 in Brain Tumors. Reinier Alvarez, et al. Cells. 2021 Nov;10(11):2913. PMC8616071, F1

Metabolic and extra-metabolic functions of PFKFB3. The metabolic functions of PFKFB3 include driving aerobic glycolysis while also stimulating the pentose phosphate pathway (A). Extra-metabolic functions of PFKFB3 include cell cycle regulation (B), angiogenesis (C), and DNA repair after insult (D). Artist: Ethan Tyler, Medical Arts, Office of Research Services, National Institutes of Health, Bethesda, MD, USA.

Automatic matches of the figure's words to Homo sapiens gene names (unchecked): PFKFB3, ME1, ERCC1, ATM, CDK1, CCND3, CDK6, CDK4, BRCA1, RAD51, AN, RRM2
